RNA-Seq and Iso-Seq Reveal the Important Role of COMT and CCoAOMT Genes in Accumulation of Scopoletin in Noni (Morinda citrifolia)
RNA-Seq and Iso-Seq Reveal the Important Role of COMT and CCoAOMT Genes in Accumulation of Scopoletin in Noni (Morinda citrifolia). Dandan Jia, et al. Genes (Basel). 2022 Nov;13(11):1993. PMC9689816, F4

Putative scopoletin biosynthetic pathway. PAL: phenylalanine ammonia-lyase. 4CL: 4-coumarate--CoA ligase. CYP73A: trans-cinnamate 4-monooxygenase. CCR: cinnamoyl-CoA reductase. COMT: caffeic acid 3-O-methyltransferase. CCoAOMT: caffeoyl-CoA O-methyltransferase. REF1: coniferyl-aldehyde dehydrogenase.
